Curated chemical-gene interactions, Comparative Toxicogenomics Database
Organism: Cavia porcellus

The compound binds to protein:
- OPRK1, OPRM1 (PMID 11591513)

Compound: N-(3-iodoprop-(2)-enyl) (MeSH C440388)
